PRE5 (SGD:S000004931)
Organism: Saccharomyces cerevisiae S288C
Type: Gene Ontology causal activity model

Annotated activities:
- PRE5 acts in proteasome-mediated ubiquitin-dependent protein catabolic process [direct assay: PMID 11545745]
- PRE5 has no recorded molecular function [no data found: GO_REF:0000015]
- PRE5 acts in proteasomal ubiquitin-independent protein catabolic process [direct assay: PMID 19162040]
Other statements:
- PRE5 (located in proteasome storage granule) [direct assay: PMID 18504300]
- PRE5 (part of proteasome core complex, alpha-subunit complex) [direct assay: PMID 9087403]